# HlyD family secretion protein
KEGG ortholog K01993
Symbol: ABC-2.TX

## Functional classification
* KEGG Orthology (KO) > Not Included in Pathway or Brite > Unclassified: signaling and cellular processes > Structural proteins

## Genes in model organisms
* Escherichia coli K-12 MG1655: yhiI
* Pseudomonas aeruginosa PAO1: PA3402, PA5232
* Synechocystis sp. PCC 6803: ABC-transporter DevB homologue

## Cross-references
* COG: COG0845
